# Signaling by Ectonucleoside
Organism: Homo sapiens
Source: CellPhoneDB v5

Ligand -> receptor pairs (+ joins subunits):
ENTPD1 -> ADORA3 (ligand-receptor)
ENTPD1 -> ADORA2A (ligand-receptor)
ENTPD1 -> ADORA2B (ligand-receptor)
ENTPD1 -> ADORA1 (ligand-receptor)

Ligand-side genes: ENTPD1 (Ectonucleoside triphosphate diphosphohydrolase 1)
Receptor genes: ADORA1 (Adenosine receptor A1); ADORA2A (Adenosine receptor A2a); ADORA2B (Adenosine receptor A2b); ADORA3 (Adenosine receptor A3)